ANP1 (SGD:S000000762)
GO-CAM causal activity model. Organism: Saccharomyces cerevisiae S288C.

Annotated activities:
- ANP1 acts in protein N-linked glycosylation [mutant phenotype: PMID 9430634]
Other statements:
- ANP1 (contributes to alpha-1,6-mannosyltransferase activity) [direct assay: PMID 10037752]
- ANP1 (located in Golgi cis cisterna) [direct assay: PMID 9430634]
- ANP1 (part of mannan polymerase complex) [direct assay: PMID 9430634]